One subsystem of iECIAI39_1322, a genome-scale metabolic model of Escherichia coli IAI39: 5 reactions and 7 genes.

reaction | equation | compartment | EC | gene rule | PMID
Glutaminase | L-Glutamine + H2O => L-Glutamate + Ammonium | periplasm | 6.3.5.2, 4.3.3.6, 6.3.5.5, 1.4.7.1, 6.3.5.4, 3.5.1.2, 6.3.4.2, 1.4.1.13, 3.5.1.38 | ansB [ECIAI39_3381] | -
Glutamate Decarboxylase | L-Glutamate + H+ => 4-Aminobutanoate + CO2 | cytosol | 4.1.1.15 | gadB [ECIAI39_1758] | -
Glutamate dehydrogenase (NADP) | L-Glutamate + H2O + NADP+ <=> 2-Oxoglutarate + H+ + NADPH + Ammonium | cytosol | 1.4.1.13, 1.4.1.3, 1.4.1.4 | gdhA [ECIAI39_1294] | -
Glutaminase | L-Glutamine + H2O => L-Glutamate + Ammonium | cytosol | 6.3.5.2, 4.3.3.6, 6.3.5.5, 1.4.7.1, 6.3.5.4, 3.5.1.2, 6.3.4.2, 1.4.1.13, 3.5.1.38 | pabB [ECIAI39_1240] or yneH [ECIAI39_1788] | -
Glutamine synthetase | ATP + L-Glutamate + Ammonium => ADP + L-Glutamine + H+ + Phosphate | cytosol | 6.3.1.2 | glnA [ECIAI39_3131] or puuA [ECIAI39_1648] | -

Genes: gadB, gdhA, pabB, yneH, ansB, glnA, puuA

Subsystem: Glutamate Metabolism